MNXR202549: reaction in the MetaNetX namespace

Reaction: NADH (MNXM10) + 3-methylcyclohexanone (MNXM115351) + H(+) (MNXM1) + NH4(+) (MNXM729302) = (1S)-3-methyl-cyclohexylamine (MNXM1379523) + NAD(+) (MNXM8) + H2O (WATER)
Mass and charge balanced.
Compounds:
- NADH (MNXM10; chebi:57945), C21H27N7O14P2, charge -2, SMILES NC(=O)C1=CN([C@@H]2O[C@H](COP(=O)([O-])OP(=O)([O-])OC[C@H]3O[C@@H](N4C=NC5=C4N=CN=C5N)[C@H](O)[C@@H]3O)[C@@H](O)[C@H]2O)C=CC1
- 3-methylcyclohexanone (MNXM115351; chebi:195391), C7H12O, charge 0, SMILES CC1CCCC(=O)C1
- H(+) (MNXM1; mnx:PROTON), H, charge 1, SMILES [H+]
- NH4(+) (MNXM729302; chebi:28938), H4N, charge 1, SMILES [H][N+]([H])([H])[H]
- (1S)-3-methyl-cyclohexylamine (MNXM1379523; chebi:195388), C7H16N, charge 1, SMILES CC1CCC[C@H]([NH3+])C1
- NAD(+) (MNXM8; chebi:57540), C21H26N7O14P2, charge -1, SMILES NC(=O)C1=CC=C[N+]([C@@H]2O[C@H](COP(=O)([O-])OP(=O)([O-])OC[C@H]3O[C@@H](N4C=NC5=C4N=CN=C5N)[C@H](O)[C@@H]3O)[C@@H](O)[C@H]2O)=C1
- H2O (WATER; mnx:WATER), H2O, charge 0, SMILES [H]O[H]

The same reaction in each source database:
- Rhea 76911: (1S)-3-methyl-cyclohexylamine + NAD(+) + H2O = 3-methylcyclohexanone + NH4(+) + NADH + H(+)
